The Putative Trans-Outer Membrane Electron Flow Porin (TOM-EF) Family (TC 1.B.80)

Transporter Classification Database family. Class 1: Channels/Pores; subclass 1.B: β-Barrel Porins. Superfamily: Outer Membrane Pore-forming Protein I (OMPP-I) Superfamily.

Putative porins of 400 - 450 aas with an N-terminal hydrophobic leader sequence followed by about 20 β-strands, probably in a β-barrel, comprise this family. They are constituents of functionally characterized transmembrane electron flow complexes, also including periplasmic and outer membrane cytochrome c homologues. These complexes are presented in a family with TC#5.B.8. See this TC family for a more detailed description (Liu et al. 2015). CDD recognizes these proteins as members of Porin Superfamily I (see superfamily hyperlink in TCDB). It is not expected that all of these porins function in trans outer membrane electron flow, but this possibility has yet to be tested.